MNXR144562: LYSLG_BS

Reaction: 100 diphosphate + Lysylphophatidylglycerol + 100 AMP = 100 L-lysine + 100 ATP + pgly_BS
Not balanced or not checked.
Compounds:
- diphosphate (MNXM11; chebi:33019), HO7P2, charge -3, SMILES [H]OP(=O)([O-])OP(=O)([O-])[O-]
- Lysylphophatidylglycerol (MNXM19131; biggM:lysylpgly_BS)
- AMP (MNXM728294; chebi:456215), C10H12N5O7P, charge -2, SMILES NC1=NC=NC2=C1N=CN2[C@@H]1O[C@H](COP(=O)([O-])[O-])[C@@H](O)[C@H]1O
- L-lysine (MNXM1364268; chebi:32551), C6H15N2O2, charge 1, SMILES [NH3+]CCCC[C@H]([NH3+])C(=O)[O-]
- ATP (MNXM3; chebi:30616), C10H12N5O13P3, charge -4, SMILES NC1=NC=NC2=C1N=CN2[C@@H]1O[C@H](COP(=O)([O-])OP(=O)([O-])OP(=O)([O-])[O-])[C@@H](O)[C@H]1O
- pgly_BS (MNXM9010; seedM:cpd11453)

The same reaction in each source database:
- ModelSEED rxn05285 (LYSLG_BS; lysylphosphatidylglycerol synthesis): ATP + L-Lysine + 0.01 pgly_BS = PPi + AMP + 2 H+ + 0.01 lysylpgly_BS
